Organism: Homo sapiens

## Subunits
Succinyl-CoA ligase [ADP/GDP-forming] subunit alpha, mitochondrial (SUCLG1, UniProt P53597), EC 6.2.1.4; 6.2.1.5. Catalyzes the ATP- or GTP-dependent ligation of succinate and CoA to form succinyl-CoA. The nature of the beta subunit determines the nucleotide specificity (By similarity).
Succinyl-CoA ligase [GDP-forming] subunit beta, mitochondrial (SUCLG2, UniProt Q96I99), EC 6.2.1.4. Catalyzes the GTP-dependent ligation of succinate and CoA to form succinyl-CoA (By similarity).

Enzyme or complex: Succinyl-CoA synthetase, GDP-forming